Curated chemical-gene interactions, Comparative Toxicogenomics Database
Organism: Homo sapiens

Effects on cell and tissue processes:
- [Pentetic Acid affects transepithelial transport] which results in increased transport of the compound, in Lung, Cell Line, Tumor (PMID 33132172)

Compound: plutonium nitrate (MeSH C015459)
